REPS1
Organism: Homo sapiens
Identifier: Q96D71
Protein name: RalBP1-associated Eps domain-containing protein 1

Regulation collected from pathway and interaction resources:
1. AR (Androgen receptor) regulates transcription of REPS1 [HTRIdb; PMID 20610535]
2. FOXP3 (Forkhead box protein P3) regulates transcription of REPS1 [HTRIdb; PMID 20554955]
3. Phosphorylation at Ser709 by RPS6KA1 [PhosphoSite]
4. Binding partners, no direction known: CRK [CA1, Cui2007, HPRD, NetPath, Wang; PMID 9395447]; GRB10 [Cui2007, Wang]; GRB2 [CA1, Cui2007, HPRD, NetPath, SPIKE, Wang; PMID 9395447, 16189514]; HSF1 [HPRD, SPIKE; PMID 12621024, 16189514]; PIAS2 [Cui2007, Wang]; RALB [HPRD, SPIKE; PMID 9422736, 16189514]; RALBP1 [CA1, Cui2007, HINT, HPRD, IntAct, Lit-BM-17, Wang; PMID 9395447, 32203420, 33961781, 35271311, 23414517]; STON2 [DOMINO, SPIKE; PMID 18200045]; UBE2D3 [Cui2007, Wang]

Intercellular roles and location: intracellular
NetPath pathways: Epidermal growth factor receptor (EGFR)